Cellular ceramide upregulates apoptotic Bcl-x or caspase-9 expression via activation of PP1 and RNA splicing
Sphingolipids and expression regulation of genes in cancer. Gauri A. Patwardhan, et al. Prog Lipid Res. ;50(1):104-114. PMC3012148, F4

Cellular ceramide upregulates apoptotic Bcl-x or caspase-9 expression via activation of PP1 and RNA splicing. Ceramide generated in the de novo synthesis pathway responding to gemcitabine activates nuclear PP1 and increases the amounts of non-phosphorylated SRp30a that binds to the splicing sites of pre-mRNA of Bcl-x or caspase-9. These will increase the expression of Bcl-x (L) or the caspase-9b isoform that is the pro-apoptosis. PP1, protein phosphatase 1.

Possible Homo sapiens genes, matched automatically to the figure's text: BCL2L1, SRSF1, PPA1, NPY4R, NPY4R2
